A KEGG ortholog group

[Pathways]
- Quorum sensing (map02024)

[Functional classification]
- Enzymes > 2. Transferases > 2.3  Acyltransferases > 2.3.1  Transferring groups other than aminoacyl groups > 2.3.1.245  3-hydroxy-5-phosphooxypentane-2,4-dione thiolase

This ortholog is 3-hydroxy-5-phosphonooxypentane-2,4-dione thiolase.
KEGG ortholog K08321
Symbol: lsrF
EC: 2.3.1.245

[Genes in model organisms]
- Escherichia coli K-12 MG1655: lsrF

[Cross-references]
- COG: COG1830

[References]
- Marques JC et al. LsrF, a coenzyme A-dependent thiolase, catalyzes the terminal step in processing the quorum sensing signal autoinducer-2. Proc Natl Acad Sci U S A 111:14235-40 (2014) doi:10.1073/pnas.1408691111
